# Globoside NOR1 (t18:0)

SwissLipids class SLM:000758203.
Synonyms: alpha-D-Gal-(1->4)-beta-D-GalNAc-(1->3)-alpha-D-Gal-(1->4)-beta-D-Gal-(1->4)-beta-D-Glc-(1<->1')-ceramide(t18:0)
Parent class: Globoside NOR1
Formula: C51H91N2O29R
SMILES: [C@H]([C@@H]([C@@H](CCCCCCCCCCCCCC)O)O)(NC(=O)*)CO[C@@H]1O[C@@H]([C@@H](O[C@@H]2O[C@@H]([C@H](O[C@@H]3[C@@H]([C@@H](O[C@H]4[C@@H]([C@H]([C@@H](O[C@@H]5[C@@H]([C@@H](O)[C@H]([C@@H](CO)O5)O)O)[C@H](O4)CO)O)NC(C)=O)[C@H]([C@@H](CO)O3)O)O)[C@@H]([C@H]2O)O)CO)[C@@H]([C@H]1O)O)CO
ChEBI: CHEBI:141015
Lipid structures in the class: 85